pimeloyl-[acyl-carrier protein] methyl ester esterase
KEGG ortholog K09789
Symbol: bioG
EC: 3.1.1.85

Reactions catalysed
- Pimeloyl-[acyl-carrier protein] methyl ester + H2O <=> Pimeloyl-[acyl-carrier protein] + Methanol (R09725)

Pathways
- Biotin metabolism (map00780)
- Metabolic pathways (map01100)
- Biosynthesis of cofactors (map01240)

Modules
- Pimeloyl-ACP biosynthesis, BioC-BioH pathway, malonyl-ACP => pimeloyl-ACP (M00572)

Functional classification
- Enzymes > 3. Hydrolases > 3.1  Acting on ester bonds > 3.1.1  Carboxylic-ester hydrolases > 3.1.1.85  pimelyl-[acyl-carrier protein] methyl ester esterase

Cross-references
- COG: COG2830
- GO: 0090499

References
- Lin S and Cronan JE. Closing in on complete pathways of biotin biosynthesis. Mol Biosyst 7:1811-21 (2011) doi:10.1039/c1mb05022b
